# TMED8
Organism: Homo sapiens
Identifier: Q6PL24
Protein name: Protein TMED8

Regulation collected from pathway and interaction resources:
Binding partners, no direction known: STX8 [HuRI, IntAct; PMID 32296183]

Intercellular roles and location: intracellular